# Dop1p/Mon2p complex
Organism: Saccharomyces cerevisiae S288C
Source: CYC2008 curated catalogue

Subunits:
- DOP1
- MON2

Method: Affinity Capture-MS
References: PMID 16301316